Core sets of metabolic fluxes in the four modes of photosynthesis modeled: (A) C3, (B) CAM, (C) CAM cycling, and (D) CAM idling
Metabolic Modeling of the C3-CAM Continuum Revealed the Establishment of a Starch/Sugar-Malate Cycle in CAM Evolution. Ignacius Y. Y. Tay, et al. Front Plant Sci. 2020;11:573197. PMC7874232, FIGURE 2

Core sets of metabolic fluxes in the four modes of photosynthesis modeled: (A) C3, (B) CAM, (C) CAM cycling, and (D) CAM idling. The width of the arrows represents the magnitude of the reaction flux according to the scale on the bottom of the figure in μmol m–2 s–1. The photorespiratory pathway is shown in chloroplast for simplicity, which in reality spans multiple compartments. Flux from 3-phosphoglycerate to PEP was taken as the flux for glycolysis and gluconeogenesis. Flux for succinate dehydrogenase was taken as the TCA cycle flux. Note that only cyclic mode of the TCA cycle was shown. RuBisCO carboxylase flux was taken as the flux through the Calvin-Benson cycle.
